alpha-D-Glucosylpoly(glycerol phosphate)
KEGG compound C04508

Properties
  Formula: C3H9O6P(C9H17O10P)n

Cross-references
  PubChem: 7122
  ChEBI: 27602
